Possible Homo sapiens genes, matched automatically to the figure's text: ADCY9, PLCE1, PRKCZ, ADCY4, ADCY7, PLCG2, PLCB2, ADCY8, ADCY5, ADCY6, PRKACB, PRKAR1A, PRKCE, ADCY10, PRKAR1B, PRKACG, ADCY1, ADCY2, PLCD1, PLCD3, PLCZ1, ADCY3, PRKACA, PRKCA, PRKCB, PRKCD, PLCB1, PRKCQ, PLCD4, PRKAR2B, PRKCG, PLCB3, PRKCI, PLCG1, PLCB4, PRKD3, PRKAR2A, PRKCH

Caption: a Agonist (the triangle) binding to receptor activates a G protein, , which in turn activates an effector protein, . For simplicity, the G protein is always bound to the receptor, and we show explicitly neither G and G nor the deactivation of the G protein. b The Gpathway. The effector protein is the isoform of phospholipase C. When activated, PLC cleaves the phospholipid PIP into membrane-bound DAG and cytosolic IP. High IP concentrations cause the release of calcium ions from the endoplasmic reticulum. PKC when bound by calcium is recruited to the membrane by DAG and becomes activated. c The Gpathway. The effector protein is adenylyl cyclase which synthesizes cAMP from ATP when activated. d The increased concentrations of cytosolic cAMP activate PKA by binding to its inhibitory domain.
Paper: Cross-Talk between Signaling Pathways Can Generate Robust Oscillations in Calcium and cAMP. Fernando Siso-Nadal, et al. PLoS One. 2009;4(10):e7189. PMC2760754, F1
Pathway figure: Cross-Talk between Signaling Pathways Can Generate Robust Oscillations in Calcium and cAMP
